Possible Homo sapiens genes, matched automatically to the figure's text: CD40, MYD88, IRAK4, TRAF6, TRADD, TRAF2, IRAK1, SHARPIN, TAB2, TAB1

Caption: Activation of the nuclear factor-κB (NF-κB) pathway downstream of multiple inflammatory cell surface receptors, such as interleukin-1 receptor (IL-1R), Toll-like receptor (TLR), tumour necrosis factor receptor (TNFR) and CD40, triggers the recruitment and ubiquitylation of many molecules with scaffolding and catalytic activities. Recent evidence suggests that multiple ubiquitin species join forces to bring spatial and temporal organization to the different branches of the NF-κB pathway. Distinct ubiquitin signals seem to be spatially restricted close to specific ubiquitin-binding proteins such as TAK1-binding 2 (TAB2) and NF-κB essential modulator (NEMO; also known as IKKγ). TAB2 can bind Lys63-linked chains, which are produced by the E2 complex of ubiquitin-conjugating enzyme 13 (UBC13; also known as UBE2N) and UBE2 variant 1A (UEV1A) and E3 ligases such as TNFR-associated factor 6 (TRAF6). NEMO can bind linear diubiquitin chains, produced by the linear ubiquitin chain assembly complex (LUBAC), which is composed of HOIL1-interacting protein (HOIP), haeme-oxidized IRP2 ubiquitin ligase 1 (HOIL1; also known as RBCK1) and SHANK-associated RH domain-interacting protein (SHARPIN). NEMO can also bind longer ubiquitin chains with variable linkages, including Lys11, which is generated by the E2 UBCH5 and E3 ligase cellular inhibitor of apoptosis protein 1 (cIAP1). Regardless of which pathway is activated and by what type of ubiquitin chain, all scenarios result in the activation of the inhibitor of NF-κB (IκB) kinase (IKK) complex. Following activation, the IKKs phosphorylate the inhibitory IκBα, thus creating a binding site for the Skp–cullin–F-box–βTrCP (SCFβTrCP) ubiquitin E3 ligase complex. This triggers the Lys48-linked ubiquitylation and subsequent proteasomal degradation of IκBα. NF-κB (made up of p50 and p65) can then translocate to the nucleus and activate the transcription of genes promoting cell survival and inflammation. IRAK, IL-1R-associated kinase; JNK, Jun N-terminal kinase; MAPK, mitogen-activated protein kinase; MYD88, myeloid differentiation primary response 88; NZF, neural zinc-finger factor; RIP1, receptor-interacting protein 1; TAK1, TGFβ-activated kinase 1; TRADD, TNFR1-associated DEATH domain; Ub, ubiquitin; UBAN, ubiquitin binding in ABIN and NEMO.
Paper: The spatial and temporal organization of ubiquitin networks. Caroline Grabbe, et al. Nat Rev Mol Cell Biol. ;12(5):295-307. PMC3654194, Figure 1
Pathway figure: Spatial and temporal organization of ubiquitin networks
